Organism: Mus musculus

Ligands in cell-cell communication lists:
- Wnt1 (Proto-oncogene Wnt-1): listed by CellChatDB v2, LIANA mouse consensus; WNT signalling; secreted signaling; KEGG: mmu04310; PMID 23209147
- Wnt10a (Protein Wnt-10a): listed by CellChatDB v2, LIANA mouse consensus; WNT signalling; secreted signaling; KEGG: mmu04310; PMID 23209147
- Wnt10b (Protein Wnt-10b): listed by CellChatDB v2, LIANA mouse consensus; WNT signalling; secreted signaling; KEGG: mmu04310; PMID 23209147
- Wnt16 (Protein Wnt-16): listed by CellChatDB v2, LIANA mouse consensus; WNT signalling; secreted signaling; KEGG: mmu04310; PMID 23209147
- Wnt2 (Protein Wnt-2): listed by CellChatDB v2, LIANA mouse consensus; WNT signalling; secreted signaling; KEGG: mmu04310; PMID 23209147
- Wnt2b (Protein Wnt-2b): listed by CellChatDB v2, LIANA mouse consensus; WNT signalling; secreted signaling; KEGG: mmu04310; PMID 23209147
- Wnt3 (Proto-oncogene Wnt-3): listed by CellChatDB v2, LIANA mouse consensus; WNT signalling; secreted signaling; KEGG: mmu04310; PMID 23209147
- Wnt3a (Protein Wnt-3a): listed by CellChatDB v2, LIANA mouse consensus; WNT signalling; secreted signaling; KEGG: mmu04310; PMID 23209147
- Wnt4 (Protein Wnt-4): listed by CellChatDB v2, LIANA mouse consensus; WNT signalling; secreted signaling; KEGG: mmu04310; PMID 23209147
- Wnt6 (Protein Wnt-6): listed by CellChatDB v2, LIANA mouse consensus; WNT signalling; secreted signaling; KEGG: mmu04310; PMID 23209147
- Wnt7a (Protein Wnt-7a): listed by CellChatDB v2, LIANA mouse consensus; WNT signalling; secreted signaling; KEGG: mmu04310; PMID 23209147
- Wnt7b (Protein Wnt-7b): listed by CellChatDB v2, LIANA mouse consensus; WNT signalling; secreted signaling; KEGG: mmu04310; PMID 23209147
- Wnt8a (Protein Wnt-8a): listed by CellChatDB v2, LIANA mouse consensus; WNT signalling; secreted signaling; KEGG: mmu04310; PMID 23209147
- Wnt8b (Protein Wnt-8b): listed by CellChatDB v2, LIANA mouse consensus; WNT signalling; secreted signaling; KEGG: mmu04310; PMID 23209147
- Wnt9a (Protein Wnt-9a): listed by CellChatDB v2, LIANA mouse consensus; WNT signalling; secreted signaling; KEGG: mmu04310; PMID 23209147
- Wnt9b (Protein Wnt-9b): listed by CellChatDB v2, LIANA mouse consensus; WNT signalling; secreted signaling; KEGG: mmu04310; PMID 23209147
- Wnt5b (Protein Wnt-5b): listed by LIANA mouse consensus

Receptor: Fzd6+Lrp5